D-tagatose 6-phosphate degradation in Escherichia coli O9:H4 (strain HS)

Class: Carbohydrate metabolism

Sub-pathway: D-glyceraldehyde 3-phosphate and glycerone phosphate from D-tagatose 6-phosphate
Step 2 of 2: D-tagatose-1,6-bisphosphate aldolase subunit GatY, gene gatY (EcHS_A2232), UniProt A8A1W1, EC 4.1.2.40
  D-tagatofuranose 1,6-bisphosphate = D-glyceraldehyde 3-phosphate + dihydroxyacetone phosphate [RHEA:22948]
  Cofactors: Zn(2+)
  Evidence for the pathway: by sequence model
Step 2 of 2: D-tagatose-1,6-bisphosphate aldolase subunit GatZ, gene gatZ (EcHS_A2231), UniProt A8A1W0
  Function: Component of the tagatose-1,6-bisphosphate aldolase GatYZ that is required for full activity and stability of the Y subunit. Could have a chaperone-like function for the proper and stable folding of GatY. When expressed alone, GatZ does not show any aldolase activity. Is involved in the catabolism of galactitol.
  Evidence for the pathway: by sequence model
Step 2 of 2: D-tagatose-1,6-bisphosphate aldolase subunit KbaY, gene kbaY (EcHS_A3329), UniProt A8A4V3, EC 4.1.2.40
  D-tagatofuranose 1,6-bisphosphate = D-glyceraldehyde 3-phosphate + dihydroxyacetone phosphate [RHEA:22948]
  Cofactors: Zn(2+)
  Function: Catalytic subunit of the tagatose-1,6-bisphosphate aldolase KbaYZ, which catalyzes the reversible aldol condensation of dihydroxyacetone phosphate (DHAP or glycerone-phosphate) with glyceraldehyde 3-phosphate (G3P) to produce tagatose 1,6-bisphosphate (TBP). Requires KbaZ subunit for full activity and stability.
  Evidence for the pathway: by sequence model
Step 2 of 2: D-tagatose-1,6-bisphosphate aldolase subunit KbaZ, gene kbaZ (EcHS_A3322), UniProt A8A4U6
  Function: Component of the tagatose-1,6-bisphosphate aldolase KbaYZ that is required for full activity and stability of the Y subunit. Could have a chaperone-like function for the proper and stable folding of KbaY. When expressed alone, KbaZ does not show any aldolase activity.
  Evidence for the pathway: by sequence model
